Sertad1 (MGI:MGI:1913438)
Organism: Mus musculus
Type: Gene Ontology causal activity model

Annotated activities:
- Sertad1 acts causally upstream of or within negative regulation of cell growth [PMID 16098148]
- Sertad1 acts causally upstream of or within positive regulation of transcription by RNA polymerase II [PMID 24211589]
- Sertad1 acts causally upstream of or within positive regulation of DNA-templated transcription [PMID 16098148]
- Sertad1 has protein binding; input Trim24 [PMID 11331592]
- Sertad1 has protein binding; input Trim28 [PMID 11331592]
- Sertad1 has protein binding; input Tfdp1 [PMID 11331592]
- Sertad1 has protein binding; input Ep300 [PMID 11331592]
- Sertad1 has protein binding; input Ccna2 [PMID 11331592]
- Sertad1 has protein binding; input Nfx1 [PMID 11331592]
- Sertad1 has protein binding; input Crebbp [PMID 16098148]
- Sertad1 has protein binding; input Smad1 [PMID 24211589]
Other statements:
- Sertad1 (located in cytoplasm (part of cardiac muscle cell)) [PMID 24211589]
- Sertad1 (located in cytoplasm) [PMID 16098148]
- Sertad1 (located in nucleus (part of cardiac muscle cell)) [PMID 24211589]
- Sertad1 (located in nucleus) [PMID 16098148]